1,6-anhydro-N-acetylmuramate degradation in Bordetella petrii (strain ATCC BAA-461 / DSM 12804 / CCUG 43448 / CIP 107267 / Se-1111R)

Class: Amino-sugar metabolism

Member: Anhydro-N-acetylmuramic acid kinase, gene anmK (Bpet0610), UniProt A9I280, EC 2.7.1.170
  1,6-anhydro-N-acetyl-beta-muramate + ATP + H2O = N-acetyl-D-muramate 6-phosphate + ADP + H(+) [RHEA:24952]
  Function: Catalyzes the specific phosphorylation of 1,6-anhydro-N-acetylmuramic acid (anhMurNAc) with the simultaneous cleavage of the 1,6-anhydro ring, generating MurNAc-6-P. Is required for the utilization of anhMurNAc either imported from the medium or derived from its own cell wall murein, and thus plays a role in cell wall recycling.
  Evidence for the pathway: by sequence model
